S-(11-OH-9-deoxy-delta9,12-PGD2)-glutathione (Homo sapiens): relations recorded in Recon X
Pathway Commons derived these pairs by rule from the database's reactions. Any PMIDs belong to those reactions, and may not test the pair.

S-(11-OH-9-deoxy-delta9,12-PGD2)-glutathione is produced from S-(9-deoxy-delta9,12-PGD2)-glutathione [PMID 9755286].
S-(11-OH-9-deoxy-delta9,12-PGD2)-glutathione is used to produce S-(9-deoxy-delta9,12-PGD2)-glutathione [PMID 9755286].